HYAL3 (hyaluronoglucosaminidase 3)
Signalling relations curated in SPIKE. Organism: Homo sapiens.

Interacts with: EMG1 (Y2H) [PMID 16169070]